Curated chemical-gene interactions, Comparative Toxicogenomics Database
Organism: Callinectes ornatus

Effects on cell and tissue processes:
- the compound results in increased cellular response to osmotic stress, in Gills, Cells, Cultured (PMID 22115908)
- [the compound results in increased cellular response to osmotic stress] which results in increased negative regulation of cell volume, in Gills, Cells, Cultured (PMID 22115908)
- [Mercuric Chloride co-treated with the compound] results in increased cellular response to osmotic stress, in Gills, Cells, Cultured (PMID 22115908)
- [[Mercuric Chloride co-treated with the compound] results in increased cellular response to osmotic stress] which results in increased negative regulation of cell volume, in Gills, Cells, Cultured (PMID 22115908)
- Ouabain inhibits the reaction [the compound results in increased cellular response to osmotic stress], in Gills, Cells, Cultured (PMID 22115908)
- [Ouabain inhibits the reaction [the compound results in increased cellular response to osmotic stress]] which results in increased negative regulation of cell volume, in Gills, Cells, Cultured (PMID 22115908)
- Verapamil inhibits the reaction [the compound results in increased cellular response to osmotic stress], in Gills, Cells, Cultured (PMID 22115908)
- [Verapamil inhibits the reaction [the compound results in increased cellular response to osmotic stress]] which results in increased negative regulation of cell volume, in Gills, Cells, Cultured (PMID 22115908)
- the compound results in increased negative regulation of cell volume, in Gills, Cells, Cultured (PMID 22115908)
- [Mercuric Chloride co-treated with the compound] results in increased negative regulation of cell volume, in Gills, Cells, Cultured (PMID 22115908)
- Ouabain inhibits the reaction [the compound results in increased negative regulation of cell volume], in Gills, Cells, Cultured (PMID 22115908)
- the compound results in increased positive regulation of cell death, in Gills, Cells, Cultured (PMID 22115908)
- the compound inhibits the reaction [Ouabain results in increased positive regulation of cell volume], in Gills, Cells, Cultured (PMID 22115908)
- the compound inhibits the reaction [Verapamil results in increased positive regulation of cell volume], in Gills, Cells, Cultured (PMID 22115908)

Compound: lead nitrate (MeSH C017461)
